Type: peptide

Targets:
- ETA receptor [Ednra] (antagonist; pA2 8.4; rat; PMID 7780649)
- ETB receptor [Ednrb] (antagonist; pA2 8.4; rat; PMID 7780649)

Ligand: TAK 044